Organism: Virgaria nigra (Botrytis nigra)

Sub-pathway: geranyl diphosphate from dimethylallyl diphosphate and isopentenyl diphosphate
Step 1 of 1: Geranylgeranyl pyrophosphate synthase vniC, UniProt P9WEF2, EC 2.5.1.-, 2.5.1.1, 2.5.1.29, 2.5.1.10
  isopentenyl diphosphate + dimethylallyl diphosphate = (2E)-geranyl diphosphate + diphosphate [RHEA:22408]
  isopentenyl diphosphate + (2E)-geranyl diphosphate = (2E,6E)-farnesyl diphosphate + diphosphate [RHEA:19361]
  isopentenyl diphosphate + (2E,6E)-farnesyl diphosphate = (2E,6E,10E)-geranylgeranyl diphosphate + diphosphate [RHEA:17653]
  Cofactors: Mg(2+)
  Location: Cytoplasm
  Function: Geranylgeranyl pyrophosphate synthase; part of the gene cluster that mediates the biosynthesis of the stereochemically complex, oxidized diterpene (-)-vinigrol (PubMed:39489701). An additional copy of GGPPS in the cluster, such as vniC, provides more GGPP precursors for the cyclization by the diterpene cyclase vniA; thus, vniC can increase the yield of vniA products, but it is not essential for vniA function (PubMed:39489701). The biosynthesis of (-)-vinigrol requires only two enzymes, the diterpene cyclase vniA that cyclizes geranylgeranyl diphosphate to generate an unusual vinigrol-type diterpene skeleton, and the cytochrome P450 monooxygensase vniB which then catalyzes two successive hydroxylation steps at C4 and C16 to complete the synthesis of (-)-vinigrol (PubMed:39489701).
  Evidence for the pathway: by similarity

Pathway: geranyl diphosphate biosynthesis (isoprenoid biosynthesis) in Virgaria nigra (Botrytis nigra).
